MNXR160682: Transport of Phenyl Lactate

Reaction: PMF (MNXM01) [side 1] + 3-phenyllactate (MNXM726664) [side 1] = PMF (MNXM01) [side 2] + 3-phenyllactate (MNXM726664) [side 2]
Mass and charge balanced. Transport between compartments.
Compounds:
- PMF (MNXM01; mnx:PMF), H, charge 1, SMILES [H+]
- 3-phenyllactate (MNXM726664; chebi:8100), C9H9O3, charge -1, SMILES O=C([O-])C(O)CC1=CC=CC=C1

The same reaction in each source database:
- BiGG PHLACHt (Transport of Phenyl Lactate): H+ [extracellular] + Phenyllactate [extracellular] = H+ [cytosol] + Phenyllactate [cytosol]
- VMH PHLACHt: h [cytosol] + Phenyllactate [cytosol] => h [extracellular] + Phenyllactate [extracellular]
